Relations of Homo sapiens CDC23 in PhosphoSitePlus, through Pathway Commons

CDC23 has its phosphorylation controlled by CDK1 [PMID 14657031, 18420821, 18669648, 20068231, 21983960, 22067460 and 6 more]; PLK1 [PMID 14657031, 18420821, 18669648, 20068231, 21983960, 22067460 and 6 more].
CDC23 has its state changed by CDK1 [PMID 11859075, 14657031, 18420821, 18669648, 20068231, 21983960 and 7 more]; PLK1 [PMID 11859075, 14657031, 18420821, 18669648, 20068231, 21983960 and 7 more].